1-Deoxy-D-xylulose-5-phosphate isomeroreductase
KEGG reaction R05688

## Equation
2-C-Methyl-D-erythritol 4-phosphate + NADP+ <=> 1-Deoxy-D-xylulose 5-phosphate + NADPH + H+

## Compounds
  NADPH (C00005, C21H30N7O17P3)
  NADP+ (C00006, C21H29N7O17P3)
  H+ (C00080, H)
  2-C-Methyl-D-erythritol 4-phosphate (C11434, C5H13O7P)
  1-Deoxy-D-xylulose 5-phosphate (C11437, C5H11O7P)

## Substrate-product pairs
  NADPH / NADP+ (RC00001)
  2-C-Methyl-D-erythritol 4-phosphate / 1-Deoxy-D-xylulose 5-phosphate (RC01452)

## Pathways
  Terpenoid backbone biosynthesis (map00900)
  Metabolic pathways (map01100)
  Biosynthesis of secondary metabolites (map01110)

## Modules
  C5 isoprenoid biosynthesis, non-mevalonate pathway (M00096)

## Enzymes
  1-deoxy-D-xylulose-5-phosphate reductoisomerase (EC 1.1.1.267)

## Orthologs
  1-deoxy-D-xylulose-5-phosphate reductoisomerase (dxr, K00099): Arabidopsis DXR; E. coli dxr

## Cross-references
  RHEA: 13720
